Locomotor function. Impaired
Key event 2231, AOP-Wiki

Level of organisation: Population
Upstream events: Decrease, neural network maturation; Altered, white brain matter

Part of:
- Retinoic acid receptor agonism during cerebellar development leading to impaired locomotor function (AOP 532, as adverse outcome)
- Decreased thyroid hormone levels in the brain regulated via transport, metabolism and TR activation leading to decreased cognition and motor function (AOP 610, as adverse outcome)